Text mining of the figure suggests these Homo sapiens genes: MYD88, IRAK4, IRAK2, IRAK1, TRADD, TRAF6, TAB3, TAB2, TRAF3, IRF3

Caption: NF-κB and IRF3 signaling pathway regulation by miRNAs implicated in inflammatory diseases
Paper: Regulation of TLR signaling pathways by microRNAs: implications in inflammatory diseases. Marina Arenas-Padilla, et al. Cent Eur J Immunol. 2018;43(4):482-489. PMC6384427, F2
Pathway figure: NFKB and IRF3 signaling pathway regulation by miRNAs implicated in inflammatory diseases
